A drug

Properties:
Formula: C6442H9966N1706O2018S40
Exact mass: 144793.8491
Mol weight: 144882.95
Type: Monoclonal antibody

Efficacy:
Antineoplastic, Angiogenesis inhibitor, Anti-CCL2 antibody

Targets:
CCL2

Pathways of the targets:
Cytokine-cytokine receptor interaction (hsa04060)
Chemokine signaling pathway (hsa04062)

This drug is Carlumab (USAN).
KEGG drug D09877

Classification:
Target-based classification of drugs > Cytokines and receptors > Cytokines > Chemokines > CCL2

Cross-references:
CAS: 915404-94-3
PubChem: 124490603
